Trpm3 (MGI:MGI:2443101)
GO-CAM causal activity model. Organism: Mus musculus.

Annotated activities:
- Trpm3 acts causally upstream of or within monoatomic cation transport [sequence orthology: PMID 15824111]
- Trpm3 has monoatomic cation channel activity [sequence orthology: PMID 15824111]